Pathway figure: Major functions and signaling pathways of key genes
Paper: Identification and Validation of Promising Targets and Inhibitors of Biofilm Formation in Pseudomonas aeruginosa: Bioinformatics, Virtual Screening, and Biological Evaluation. Ting-Ting Liang, et al. Pathogens. 2025 Sep;14(9). PMC12472822, F6
Automatic matches of the figure's words to Homo sapiens gene names (unchecked): CAMP

Caption: Major functions and signaling pathways of key genes. The activation and inhibition pathways are represented by solid lines and dashed lines, respectively
